Ester (cpd11641) in ModelSEED biochemistry

formula CO2R2, charge 0, mass 46.0; SMILES *OC(*)=O

Synonyms: Carboxylic ester; FAEE; Wax esters; a fatty acid ester; a wax ester; an ester; fatty acid esters

KEGG C00287, C02391; MetaCyc Esters; ChEBI 10036, 35748

Formed in:
- Alcohol + C26-CoA <=> CoA + Ester (rxn50814)
Consumed in:
- H2O + Ester <=> Carboxylic acid + Alcohol (rxn39271)